Regulon: FMN regulon
Species: Silicibacter pomeroyi DSS-3
Database: RegPrecise 3
Biological process: Riboflavin biosynthesis
Effector: Flavin mononucleotide
Regulator family: RF00050
Regulog: FMN - Rhodobacterales
Regulator type: RNA regulatory element
Size: 1 genes in 1 operons
Method: comparative genomics reconstruction; positions are relative to the first gene's start codon

Regulated operons:
- ribH2. Element: GTGTCGTTCTCAGGG... at -231 (score 102.6). Genes: ribH2 (SPO0268): 6,7-dimethyl-8-ribityllumazine synthase (EC 2.5.1.9).
